IL36A (Homo sapiens): relations recorded in Comparative Toxicogenomics Database
Gene-to-gene relations here were derived automatically, often by joining two papers through a shared chemical. They need not mean that one gene acts on the other.

IL36A has its expression controlled by PPARA [PMID 19710929].
IL36A has its state changed by ABCC1 [PMID 12018890, 23052202, 26598702]; AQP9 [PMID 15336539, 16968895, 19100828, 23563754, 25953102, 26598702]; CSF3 [PMID 22940758, 26598702]; SLC2A1 [PMID 17064664, 26598702].
IL36A is affected by Arsenic [PMID 27838757]; Arsenic Trioxide [PMID 26598702]; CGP 52608 [PMID 28238834]; S-(1,2-dichlorovinyl)-L-cysteine [PMID 35811015]; aflatoxin B1 [PMID 27153756]; benzo[a]pyrene [PMID 22316170, 27901495]; bisphenol A [PMID 31601247]; lipopolysaccharide [PMID 35811015]; pirinixic acid [PMID 19710929]; sodium arsenite [PMID 28589171].
IL36A is in a complex with RORA.